EC 1.2.1.91: 3-oxo-5,6-dehydrosuberyl-CoA semialdehyde dehydrogenase

Reaction catalysed:
- 3-oxo-5,6-dehydrosuberyl-CoA semialdehyde + NADP(+) + H2O = 3-oxo-5,6-didehydrosuberyl-CoA + NADPH + 2 H(+)
Comments:
- The enzyme from Escherichia coli is a bifunctional fusion protein that also catalyzes EC 3.3.2.12.
- Combined the two activities result in a two-step conversion of oxepin-CoA to 3-oxo-5,6-dehydrosuberyl-CoA, part of an aerobic phenylacetate degradation pathway.
- Formerly EC 1.17.1.7.
Class: Oxidoreductases (EC 1.-.-.-) > Acting on the aldehyde or oxo group of donors (EC 1.2.-.-) > With NAD(+) or NADP(+) as acceptor (EC 1.2.1.-)
Rhea reactions: 3-oxo-5,6-dehydrosuberyl-CoA semialdehyde + NADP(+) + H2O = 3-oxo-5,6-didehydrosuberyl-CoA + NADPH + 2 H(+) (RHEA:31747)
Pathways recorded on its proteins:
- Aromatic compound metabolism; phenylacetate degradation (1)

Swiss-Prot proteins (1 in 1 organisms):
- Escherichia coli (strain K12): paaZ (P77455)
